Candidate Homo sapiens genes, from OCR of the figure and alias matching: RICTOR, BAX, ATP6V1C1, ATP6V1A, COX7A2, ATP6V0D1, C6, NDUFA7, UQCRC2, NDUFB3, UQCRC1, NDUFS5, TCIRG1, PSMA6, SDHA, PSMB4, PSMC1, COX6C, COX6B1

Caption: RICTOR is upstream of multiple canonical pathways. a RICTOR and its downstream proteins displayed as a network. Symbol color represents expression value, red indicating an upregulation and blue/green indicating downregulation in our dataset. RICTOR modulates the expression or function of downstream proteins listed in figure. The aggregate expression values of data set proteins contribute to a predicted decrease in RICTOR activity. b Proteins downstream of RICTOR can be grouped into five canonical pathway groups and four families. The identified pathways are also included in the top five pathways identified as affected by age
Paper: Proteomic anaysis of aged microglia: shifts in transcription, bioenergetics, and nutrient response. Antwoine Flowers, et al. J Neuroinflammation. 2017;14:96. PMC5415769, Fig. 3
Pathway figure: RICTOR is upstream of multiple canonical pathways
